CDP-1,2-didodecanoylglycerol (cpd15417) in ModelSEED biochemistry

formula C36H63N3O15P2, charge -2, mass 839.0

BiGG cdpdddecg

Formed in:
- CTP + 1,2-didodecanoyl-sn-glycerol 3-phosphate <=> PPi + CDP-1,2-didodecanoylglycerol (rxn08306, EC 2.7.7.41)
Consumed in:
- H2O + CDP-1,2-didodecanoylglycerol <=> CMP + H+ + 1,2-didodecanoyl-sn-glycerol 3-phosphate (rxn08199, EC 3.6.1.26)
- Glycerol-3-phosphate + CDP-1,2-didodecanoylglycerol <=> CMP + Phosphatidylglycerophosphate didodecanoyl (rxn09108, EC 2.7.8.5)
- L-Serine + CDP-1,2-didodecanoylglycerol <=> CMP + 2 H+ + phosphatidylserine didodecanoyl (rxn09205, EC 2.7.8.8)